Organism: Geobacter sulfurreducens (strain ATCC 51573 / DSM 12127 / PCA)

Member: Acyl carrier protein, gene acpP (GSU1604), UniProt Q74CR8
  Location: Cytoplasm
  Function: Carrier of the growing fatty acid chain in fatty acid biosynthesis.
  Evidence for the pathway: by sequence model

Pathway: fatty acid biosynthesis (lipid metabolism) in Geobacter sulfurreducens (strain ATCC 51573 / DSM 12127 / PCA).
